phosphopantothenate biosynthesis II

5 reactions in ModelSEED biochemistry, ordered through shared intermediates.

1. type III pantothenate kinase (rxn42076): ADP + H+ => ATP + PAN. EC 2.7.1.33
2. ATP:pantothenate 4'-phosphotransferase (rxn12510): ATP + PAN <=> ADP + H+ + 4-phosphopantothenate. EC 2.7.1.33
3. unnamed reaction (rxn45727): NADPH + H+ => NADP + (R)-Pantolactone. EC 1.1.1.168, 1.1.1.214, 1.1.1.358
4. (R)-Pantoyl-lactone:NADP+ oxidoreductase (B-specific) (rxn02259): NADP + (R)-Pantolactone <=> NADPH + H+ + 2-Dehydropantolactone. EC 1.1.1.168, 1.1.1.214, 1.1.1.358; dG'0 2.2 +/- 0.4 kcal/mol (eQuilibrator)
5. RXN-6401.c (rxn24153): beta-Alanine + (R)-Pantolactone <=> H+ + PAN. EC 6.3.2.-

Classes: Phosphopantothenate Biosynthesis; Vitamin Biosynthesis; Cofactor, Prosthetic Group, Electron Carrier, and Vitamin Biosynthesis